Causal activity model. Organism: Danio rerio.

1. protein heterodimerization activity, enabled by mc5ra [direct assay: PMID 30400043]

2. protein heterodimerization activity, enabled by mc5rb [direct assay: PMID 30400043]

Gene products: mc5ra, mc5rb

Model: enabled by mc5ra Drer